IGHE: innate immunity interactions
Curated in InnateDB. Organism: Homo sapiens.

HDAC1 physically associates with IGHE promoter (physical association; IGHE DNA). chromatin immunoprecipitation assay, B cell, peripheral blood mononuclear cell, PMID 20926124
HDAC3 physically associates with IGHE promoter (physical association; IGHE DNA). chromatin immunoprecipitation assay, B cell, peripheral blood mononuclear cell, PMID 20926124
IGHE directly interacts with FCER2 (direct interaction; IGHE DNA). x-ray crystallography, PMID 24598915
NCOR2 physically associates with IGHE promoter (physical association; IGHE DNA). chromatin immunoprecipitation assay, B cell, peripheral blood mononuclear cell, PMID 20926124
RXRA physically associates with IGHE promoter (physical association; IGHE DNA). chromatin immunoprecipitation assay, B cell, peripheral blood mononuclear cell, PMID 20926124
VDR physically associates with IGHE promoter (physical association; IGHE DNA). chromatin immunoprecipitation assay, B cell, peripheral blood mononuclear cell, PMID 20926124